# AglR - Rhizobiales

Organism: Rhizobiales
Source: RegPrecise 3
Regulator type: Transcription factor
Regulation mode: repressor
Genomes: Mesorhizobium loti MAFF303099 (6 genes); Rhizobium sp. NGR234 (6 genes); Agrobacterium tumefaciens str. C58 (Cereon) (6 genes); Rhizobium leguminosarum bv. viciae 3841 (8 genes); Mesorhizobium sp. BNC1 (5 genes); Sinorhizobium meliloti 1021 (6 genes); Rhizobium etli CFN 42 (6 genes)
Most common sites: CTTCCAAAGCGCTTTGGCTT, ATTTAAAAGCGCTTTGAGGG, AAGCCAAAGCGCTTTGGAAG, AACTCAAAGCGCTTTGAATA, TATTCAAAGCGCTTTGAGTT, TATCCAAAGCGCTTTGAGAG

Regulated gene orthologs, most conserved first:
- aglR (Transcriptional regulator of alpha-glucoside utilization, LacI family): 7 of 7 genomes (mlr5115, NGR_c03090, Atu0590, RL0744, Meso_2854, SMc03060, RHE_CH00695)
- aglE (Alpha-glucoside ABC transporter periplasmic sugar-binding protein): 7 of 7 genomes (mll5113, NGR_c03100, Atu0591, RL0745, Meso_2855, SMc03061, RHE_CH00696)
- aglF (Alpha-glucoside ABC transporter permease protein): 7 of 7 genomes (mll5112, NGR_c03110, Atu0592, RL0746, Meso_2856, SMc03062, RHE_CH00697)
- aglG (Alpha-glucoside ABC transporter permease protein): 7 of 7 genomes (mll5110, NGR_c03120, Atu0593, RL0747, Meso_2857, SMc03063, RHE_CH00698)
- aglK (Alpha-glucoside transport ATP-binding protein AglK): 7 of 7 genomes (mll5107, NGR_c03140, Atu0595, RL0749, Meso_2858, SMc03065, RHE_CH00700)
- aglA (Alpha-glucosidase AglA): 6 of 7 genomes (mll5109, NGR_c03130, Atu0594, RL0748, SMc03064, RHE_CH00699)
- thuA (Trehalose utilization protein): 1 of 7 genomes (RL3686)

Biological process: Alpha-glucosides utilization
Effector: Alpha-glucoside; Maltose; Trehalose; Sucrose
Regulator family: LacI
